# SLC6A3-SNCA complex

Organism: Homo sapiens
Source: CORUM
Cell line: Transgenic mice C57BL/6S
Purification: proximity ligation assay
Reference: PMID 22163275

DAT/alpha-synuclein complexes were markedly redistributed in the striatum and substantia nigra of SYN120 mice. In the early pathogenesis of Parkinson disease, alpha-synuclein (SNCA) acts as a fine modulator of the dopaminergic synapse by regulating the subcellular distribution of key proteins such as the DAT (SLC6A3).

Subunits (2):
- SLC6A3 (solute carrier family 6 member 3): Sodium-dependent dopamine transporter
- SNCA (synuclein alpha): Alpha-synuclein

Functions: regulation of synaptic transmission, dopaminergic
Disease: Parkinson disease (PMID: 22163275).
